# HAUS6
Organism: Homo sapiens
Identifier: Q7Z4H7
Protein name: HAUS augmin-like complex subunit 6

Regulation collected from pathway and interaction resources:
MYC (Myc proto-oncogene protein) activates HAUS6 [SPIKE; PMID 17093053]
AR (Androgen receptor) regulates transcription of HAUS6 [HTRIdb; PMID 20610535]
HIF1A (Hypoxia-inducible factor 1-alpha) regulates transcription of HAUS6 [HTRIdb; PMID 19828020]
Binding partners, no direction known: HAUS1 [HINT, IntAct; PMID 19369198, 25173975]; HAUS2 [HINT, IntAct; PMID 19369198, 25173975, 26496610, 36114186]; HAUS3 [HINT, IntAct; PMID 19369198, 36114186]; HAUS5 [HINT, IntAct, Lit-BM-17; PMID 19369198, 33961781, 36114186, 20360068]; HAUS7 [HINT, IntAct; PMID 19369198, 33961781, 36114186]; HAUS8 [DIP, HINT, IntAct, Lit-BM-17; PMID 19369198, 25173975, 36114186, 20360068]

Intercellular roles and location: intracellular